COBRA1: innate immunity interactions
Curated in InnateDB. Organism: Homo sapiens.

- COBRA1 interacts with Stat3 (physical association). pull down, epithelial cell, embryonic kidney cell line, PMID 24013128
- PLCG1 interacts with COBRA1 (physical association). peptide array, PMID 17474147